MLYCD (malonyl-CoA decarboxylase)
Signalling relations curated in SPIKE. Organism: Homo sapiens.

- Interacts with: WWP2 (IP) [PMID 16713569]